# N,N-dimethylglycine/sarcosine dehydrogenase
KEGG ortholog K21833
Symbol: dgcA, ddhC
EC: 1.5.7.3

## Reactions catalysed
- N,N-Dimethylglycine + 2 Oxidized ferredoxin + H2O <=> Sarcosine + Formaldehyde + 2 Reduced ferredoxin + 2 H+ (R13028)
- Sarcosine + 2 Oxidized ferredoxin + H2O <=> Glycine + Formaldehyde + 2 Reduced ferredoxin + 2 H+ (R13029)

## Pathways
- Glycine, serine and threonine metabolism (map00260)
- Metabolic pathways (map01100)

## Modules
- Betaine degradation, bacteria, betaine => pyruvate (M00975)

## Functional classification
- Enzymes > 1. Oxidoreductases > 1.5  Acting on the CH-NH group of donors > 1.5.7  With an iron-sulfur protein as acceptor > 1.5.7.3  N,N-dimethylglycine/sarcosine dehydrogenase (ferredoxin)

## Genes in model organisms
- Pseudomonas aeruginosa PAO1: dgcA

## Cross-references
- COG: COG1902 COG0446

## References
- Wargo MJ et al. Identification of two gene clusters and a transcriptional regulator required for Pseudomonas aeruginosa glycine betaine catabolism. J Bacteriol 190:2690-9 (2008) doi:10.1128/JB.01393-07
- Yang T et al. Role of N,N-Dimethylglycine and Its Catabolism to Sarcosine in Chromohalobacter salexigens DSM 3043. Appl Environ Microbiol 86:e01186-20 (2020) doi:10.1128/AEM.01186-20
